Organism: Pseudoalteromonas translucida (strain TAC 125)

Sub-pathway: AMP from IMP
Step 1 of 2: Adenylosuccinate synthetase 1, gene purA1 (PSHAa0275), UniProt Q3IEZ3, EC 6.3.4.4
  IMP + L-aspartate + GTP = N(6)-(1,2-dicarboxyethyl)-AMP + GDP + phosphate + 2 H(+) [RHEA:15753]
  Cofactors: Mg(2+)
  Location: Cytoplasm
  Function: Plays an important role in the de novo pathway of purine nucleotide biosynthesis. Catalyzes the first committed step in the biosynthesis of AMP from IMP.
  Evidence for the pathway: by sequence model
Step 1 of 2: Adenylosuccinate synthetase 2, gene purA2 (PSHAa1943), UniProt Q3IIQ6, EC 6.3.4.4
  IMP + L-aspartate + GTP = N(6)-(1,2-dicarboxyethyl)-AMP + GDP + phosphate + 2 H(+) [RHEA:15753]
  Cofactors: Mg(2+)
  Location: Cytoplasm
  Evidence for the pathway: by sequence model

Pathway: AMP biosynthesis via de novo pathway (purine metabolism) in Pseudoalteromonas translucida (strain TAC 125).
